Transcription factor: RBPJ (recombination signal binding protein for immunoglobulin kappa J region)
Species: Homo sapiens
Database: HTRIdb
Content: experimentally verified transcription factor binding to human genes, grouped by technique and paper

Chromatin Immunoprecipitation, PMID 19479935 (1):
PTEN

Electrophoretic Mobility Shift Assay, PMID 14570916 (1):
NFKB1
